YNCP0018C (SGD:S000006529)
GO-CAM causal activity model. Organism: Saccharomyces cerevisiae S288C.

Annotated activities:
- YNCP0018C acts in translational elongation [curator inference: PMID 9023104]
- YNCP0018C has triplet codon-amino acid adaptor activity [match to sequence model: PMID 9023104]
Other statements:
- YNCP0018C (located in cytosol) [curator inference: PMID 9023104]